Pathway figure: Alterations to the phosphatidylinositol-3-kinase (PI3K)/Akt signalling pathway and outcome prediction in ovarian clear cell carcinoma (OCCC)
Paper: Whole-genome sequencing revealed novel prognostic biomarkers and promising targets for therapy of ovarian clear cell carcinoma. Hiroaki Itamochi, et al. Br J Cancer. 2017 Aug 22;117(5):717-724. PMC5572180, F3
Possible Homo sapiens genes, matched automatically to the figure's text: PIK3R1, PIK3R2, PIK3CA, PTEN, AKT1, AKT2

Caption: Alterations to the phosphatidylinositol-3-kinase (PI3K)/Akt signalling pathway and outcome prediction in ovarian clear cell carcinoma (OCCC). (A) The PI3K/Akt signalling pathway is altered through several mechanisms. Alteration frequencies are expressed as the percentage of all cases. Activated genes are shown in red and inactivated genes in blue. (B) Patterns of gene alterations in the PI3K/Akt signalling pathway. Alterations to the PI3K/Akt signalling pathway genes were observed in 42% of cases. (C) Kaplan–Meier analysis of overall survival (OS) for the activation status of the PI3K/Akt signalling pathway. Overall survival was significantly higher in patients with activation of the PI3K/Akt signalling pathway compared with those with no activation of this pathway.
